Latent Membrane Protein 1 Promotes Tumorigenesis Through Upregulation of PGC1B Signaling Pathway
Latent Membrane Protein 1 Promotes Tumorigenesis Through Upregulation of PGC1β Signaling Pathway. Jia Feng, et al. Stem Cell Rev Rep. 2021;17(4):1486-1499. PMC8316210, F8

Schematic model for EBV LMP1-induced PGC1β signaling pathway and tumor growth. Abbreviations: EBV: Epstein-Barr virus; ETC: electron transport chain; GABPα: GA-binding protein α; HKDC1: Hexokinase domain component 1; LMP1: latent membrane protein 1; NRF1: (nuclear respiratory factor 1); NF-κB: nuclear factor-κB; OGG1: 8-oxoguanine DNA glycosylase 1; PGC1β: PGC1β: peroxisome proliferator-activated receptor-γ (PPARγ) coactivator-1β; ROS; reactive oxygen species; SOD2: superoxide dismutase 2; TES: transformation effector site; Tf-D-HKC8: last 8 amino acid of HKDC1 at the C-terminal (HKC8) with D-configuration using transferrin (Tf) receptor internalization sequence; VDAC1: vascular endothelial growth factor 1

Automatic matches of the figure's words to Homo sapiens gene names (unchecked): GABPA, NRF1, HKDC1
